MAGI1 (Homo sapiens): relations recorded in PhosphoSitePlus

MAGI1 has its phosphorylation controlled by RPS6KA1 [PMID 21406692, 21983960, 22496350, 23312004, 27251275, 33304925].